SNTA1
Type: protein
Organism: Homo sapiens
Identifier: Q13424
Protein name: Alpha-1-syntrophin

Curated causal relations that act on it:
- MAPK12 (Mitogen-activated protein kinase 12) up-regulates SNTA1 by phosphorylation at Ser201 (PLQRQPSsPGPTPRN), Ser193 (GWDSPPAsPLQRQPS).
  Evidence (PMID 10212242; Homo sapiens, skeletal muscle): Sapk3 phosphorylates alpha1-syntrophin at serine residues 193 and 201 in vitro and phosphorylation is dependent on binding to the pdz domain of alpha1-syntrophin. The finding that sapk3 co-localizes with _1-syntrophin in skeletal muscle, that it binds to the pdz domain of _1-syntrophin, and that phosphorylation of _1-syntrophin depends on this interaction identifies a novel mechanism for targeting a protein kinase to its substrates.